mono(2-ethyl-5-hydroxyhexyl) phthalate
Rattus norvegicus, Comparative Toxicogenomics Database, MeSH C479069

Interactions in context:
- [CYP2C6 protein results in increased metabolism of mono-(2-ethylhexyl)phthalate] which results in increased chemical synthesis of mono(2-ethyl-5-hydroxyhexyl) phthalate (PMID 22186153, 23545481)
- [CYP3A2 protein results in increased metabolism of mono-(2-ethylhexyl)phthalate] which results in increased chemical synthesis of mono(2-ethyl-5-hydroxyhexyl) phthalate (PMID 23545481)
